Pathway figure: Macrophage origins and biological functions
Paper: Targeting Macrophage Polarization for Reinstating Homeostasis following Tissue Damage. Qiran Du, et al. Int J Mol Sci. 2024 Jul;25(13). PMC11242417, F1
Text mining of the figure suggests these Homo sapiens genes: TNF, AR, BCR, ARG1

Caption: Schematic diagram of macrophage origins and biological functions. (a) Macrophage origins: macrophages derived from the bone marrow and yolk sac [36]; (b) Macrophage biological functions. (A) Phagocytosis: this function is to recognize and degrade pathogens, dead cells, and cell debris under the mediation of complex receptors and the activation of the actin-dependent mechanism, including four phases: (1) targeting particles detection; (2) internalization process activation; (3) phagosome formation; (4) phagosome maturation [53,54]; (B) Antigen presentation: B cells can recognize antigens through the variable domain of BCR, while T cells exclusively detect a wide range of antigens presented by MHC molecules macrophages through TCRs via cross-presentation, including the cytosolic pathway and vacuolar pathway [8,55,56]; (C) Cytokine production: M1-like macrophages release pro-inflammatory cytokines, such as IL-1 and TNF-α, whereas M2-like macrophages mainly produce anti-inflammatory cytokines, such as IL-10 and TGF-β [40,57,58]. Abbreviations: A2AR, adenosine A2A receptors; Arg-1, arginase-1; BCR, B cell receptor; Chi3l3, chitinase3-like protein 3; CLRs, C-type lectin receptors; CRs, complement receptors; EMPs, erythro-myeloid progenitors; ER, endoplasmic reticulum; FcRs, Fc receptors; GM-CSF, granulocyte macrophage-colony stimulating factor; HSC, hematopoietic stem cells; IFNs, interferons; IL, interleukin; iNOS, inducible nitric oxide synthase; LPS, lipopolysaccharides; MHC, major histocompatibility complex; MR, mannose receptor; PAF, platelet-activating factor; PDGF, platelet-derived growth factor; PGE2, prostaglandin E2; PRRs, pattern recognition receptors; ROS, reactive oxygen species; SRs, scavenger receptors; TAP, transporter associated with antigen processing; TCR, T cell receptor; TGF-β, transforming growth factor-β; TLR, Toll-like receptor; TNF, tumor necrosis factor; VEGF, vascular endothelial growth factor
